BBC3 (BCL2 binding component 3)
Signalling relations curated in SPIKE. Organism: Homo sapiens.

- Member of: BH3 fam (family)
- Upstream: E2F1 activates (+) BBC3 by transcription regulation. Generated from Curie catalysis cre908 and reaction () [Calzone 2008, PMID 18319725]
- Upstream: TP73 activates (+) BBC3 by transcription regulation [Bitomsky 2009, PMID 19788416]
- Upstream: SP1 activates (+) BBC3 by transcription regulation [Wang 2008, PMID 18811981]
- Upstream: TRIM28 inhibits (-) BBC3 by transcription regulation [Li 2007, PMID 17942393]
- Upstream: TP53 activates (+) BBC3 by transcription regulation [Nakano 2001, PMID 11463392] [Yu j 2003, PMID 12574499]
- Downstream: BBC3 inhibits (-) MCL1 by physical interaction [Chen 2005, PMID 15694340]
- Downstream: BBC3 inhibits (-) BCL2A1 by physical interaction [Chen 2005, PMID 15694340]
- Downstream: BBC3 activates (+) BAX by physical interaction [Cartron 2004, PMID 15574335]
- Downstream: BBC3 inhibits (-) BCL2L2 by physical interaction [Chen 2005, PMID 15694340]
- Downstream: BBC3 inhibits (-) BCL2L1 by physical interaction [Chen 2005, PMID 15694340]
- Downstream: BBC3 inhibits (-) BCL2 by physical interaction [Chen 2005, PMID 15694340]
- Interacts with: MCL1 (Y2H) [PMID 16697956, 17145710]; BCL2A1 (Y2H) [PMID 16697956, 17145710]; BCL2L1 (Y2H) [PMID 16697956, 17145710]; BCL2L2 (Y2H) [PMID 15694340, 17145710]; BCL2 (Y2H) [PMID 17145710]; IGKV2D-30 [PMID 15694340]